Organism: Bacillus subtilis 168
Source: SubtiWiki

Genes in order:
1. ahrC (BSU_24250): transcriptional regulator (ArgR family)
2. recN (BSU_24240): DNA integrity scanning protein

Translation inhibition: sr1
Negative regulation: stringent response

Operon: ahrC to recN operon
